A KEGG ortholog group

[Reactions catalysed]
Acetyl-CoA + 5 Malonyl-CoA + Acyl-carrier protein <=> Dodecapentaenoyl-[acyl-carrier protein] (R13145)

[Pathways]
Biosynthesis of various antibiotics (map00998)
Metabolic pathways (map01100)
Biosynthesis of secondary metabolites (map01110)

[Modules]
Fumagillin biosynthesis, farnesyl-PP => fumagillin (M00969)

The ortholog described above: fumagillin biosynthesis polyketide synthase
KEGG ortholog K22573
Symbol: AF370

[Cross-references]
COG: COG3321 COG0604 COG1028

[References]
Lin HC et al. Generation of complexity in fungal terpene biosynthesis: discovery of a multifunctional cytochrome P450 in the fumagillin pathway. J Am Chem Soc 136:4426-36 (2014) PMID:24568283
